Kinetic measurements of one enzymatic reaction
Helianthus tuberosus: trans-cinnamate 4-monooxygenase (EC 1.14.14.91). Source: Characterization of recombinant plant cinnamate 4-hydroxylase produced in yeast. Kinetic and spectral properties of the major plant P450 of the phenylpropanoid pathway (PMID 8026495).
  - forward direction; rate law Michaelis-Menten; recombinant; pH 7.4, 37 °C; kcat 7 ± 0.3333 s^-1, concentration(unknown compound) 0.1 mg/ml, concentration(NADPH) 0.00012 M, Km(NADPH) 6.5e-06 ± 5e-07 M
  - forward direction; rate law Michaelis-Menten; recombinant; pH 7.4, 37 °C; Km(trans-Cinnamate) 3.9e-06 ± 6e-07 M, concentration(trans-Cinnamate) 0.00012 M, concentration(unknown compound) 0.015 mg/ml, kcat 6.667 ± 1 s^-1

Reaction: H+ + NADPH + O2 + trans-Cinnamate <-> H2O + NADP+ + 2-Hydroxycinnamate (SABIO-RK)
Pathways: Biosynthesis of secondary metabolites; Metabolic pathways; Microbial metabolism in diverse environments; Phenylalanine metabolism; Phenylpropanoid biosynthesis
KEGG Reaction: R02254
MetaNetX Reaction: MNXR147595
Rhea Reaction: 10956
MetaCyc Reaction: TRANS-CINNAMATE-2-MONOOXYGENASE-RXN